# nuclear receptor subfamily 2 group F member 6
KEGG ortholog K08549
Symbol: NR2F6, EAR2

## Functional classification
- Transcription factors > Eukaryotic Type > Zinc finger > Cys4 hepatocyte nuclear factor 4-like
- Nuclear receptors > 2. Hepatocyte nuclear factor 4 like > 2F. COUP-TF like receptor

## Genes in model organisms
- Homo sapiens (human): NR2F6
- Mus musculus (house mouse): Nr2f6
- Rattus norvegicus (rat): Nr2f6
- Danio rerio (zebrafish): nr2f6a, nr2f6b
